Caption: PMM2 mediates the effect of KIAA0319 on Alzheimer's disease risk. beta1 represents the total effect of KIAA0319 on PMM2; beta2 represents the total effect of PMM2 on AD; beta_all represents the total effect of KIAA0319 on AD; beta12 represents the mediating effect of PMM2 on the KIAA0319-AD pathway
Paper: KIAA0319 modulates Alzheimer's disease risk through PMM2 regulation: Evidence from integrated pQTL-mediation and transcriptomic analyses. Peng Wen, et al. J Alzheimers Dis Rep. 2025;9(NA). PMC12480830, F7
Pathway figure: PMM2 mediates the effect of KIAA0319 on Alzheimer's disease risk
